MNXR170131: reaction in the MetaNetX namespace

Reaction: choloyl-CoA (MNXM1104082) + allodeoxycholate (MNXM737193) = cholate (MNXM1371683) + allodeoxycholoyl-CoA (MNXM745330)
Mass and charge balanced.

The same reaction in each source database:
- Rhea 53756: allodeoxycholoyl-CoA + cholate = allodeoxycholate + choloyl-CoA
